L-serine biosynthesis in Acinetobacter baumannii (strain AB307-0294)

Class: Amino-acid biosynthesis

Sub-pathway: L-serine from 3-phospho-D-glycerate
Step 2 of 3: Phosphoserine aminotransferase, gene serC (ABBFA_000864), UniProt B7GY87, EC 2.6.1.52
  O-phospho-L-serine + 2-oxoglutarate = 3-phosphooxypyruvate + L-glutamate [RHEA:14329]
  4-(phosphooxy)-L-threonine + 2-oxoglutarate = (R)-3-hydroxy-2-oxo-4-phosphooxybutanoate + L-glutamate [RHEA:16573]
  Cofactors: pyridoxal 5'-phosphate
  Location: Cytoplasm
  Evidence for the pathway: by sequence model
